Organism: Homo sapiens

Regulation collected from pathway and interaction resources:
1. PLA2G1B (Phospholipase A2) activates [this gene product] [HPRD, SPIKE, Wang; PMID 2052621, 16189514]
2. MAPK1 (Mitogen-activated protein kinase 1) activates [this gene product] [CA1, Cui2007, Wang; PMID 8381049]
3. MAPK14 (Mitogen-activated protein kinase 14) activates [this gene product] [CA1, Cui2007, Wang; PMID 8910365]
4. PRKCA (Protein kinase C alpha type) activates [this gene product] [CA1, Cui2007, Wang; PMID 12423237]
5. Signalling regulators without a cited paper, each activates [this gene product]: IL1B, PLA2G6 [Wang]
6. FOXP3 (Forkhead box protein P3) regulates transcription of [this gene product] [HTRIdb; PMID 20554955]
7. SP1 (Transcription factor Sp1) induces transcription of [this gene product] [TRRUST, DoRothEA confidence D; PMID 18291623]
8. Binding partners, no direction known: HDAC6 [HINT, HPRD, SPIKE; PMID 23752268, 26496610, 33961781, 11689694, 16189514]; UBC [HINT, Lit-BM-17; PMID 19423704, 27753622]; UBXN1 [HINT, HuRI, IntAct; PMID 18775313, 25416956]; VCP [HINT, HuRI, IntAct, Lit-BM-17; PMID 19887378, 35271311, 25416956, 32296183]

Intercellular roles and location: intracellular

Target: PLAA
Identifier: Q9Y263
Protein name: Phospholipase A-2-activating protein